Pathway figure: PI3K/AKT signaling pathway
Paper: PI3K and AKT: Unfaithful Partners in Cancer. Seraina Faes, et al. Int J Mol Sci. 2015 Sep;16(9):21138-21152. PMC4613246, F1
Automatic matches of the figure's words to Homo sapiens gene names (unchecked): PDK1, PTEN, TSC2, BAD

Caption: PI3K/AKT signaling pathway. Following its activation by tyrosine kinase receptors, PI3K catalyzes the phosphorylation of PtdIns(4,5)P2 (phosphatidylinositol 4,5-bisphosphate) to PtdIns(3,4,5)P3 (phosphatidylinositol 3,4,5-trisphosphate), resulting in the recruitment of PDK1 and AKT to the plasma membrane and their activation. AKT then acts upon multiple downstream effectors, leading to cell growth, proliferation and survival.
